Pathway figure: Glutamate, BDNF, insulin and glucagon-like peptide 1 (GLP-1) improve neuronal bioenergetics and protect the neurons against neurodegenerative disease and traumatic injury
Paper: Fasting: Molecular Mechanisms and Clinical Applications. Valter D. Longo, et al. Cell Metab. ;19(2):181-192. PMC3946160, Figure 4
Automatic matches of the figure's words to Homo sapiens gene names (unchecked): BDNF, FGF2, MTOR

Caption: A) Neurons in the hippocampus play critical roles in learning and memory, and are vulnerable to dysfunction and degeneration in Alzheimer’s disease, stroke, traumatic brain injury and epilepsy. The dentate gyrus (yellow) contains neurons that receive inputs from neurons in the entorhinal cortex (EC), with the latter brain region serving as a conduit for sensory information from higher cerebral cortical regions involved in responding to sensory inputs and internally-generated cognitive processes. Increased activity in these neurons occurs in response to fasting resulting in the production of brain-derived neurotrophic factor (BDNF). BDNF promotes the growth and maintenance of dendrites and synapses, and also enhances the production and survival of new neurons from neural stem cells; the newly-generated neurons then integrate into the existing neural circuits; B) Signaling pathways by which glutamate, BDNF, insulin and glucagon-like peptide 1 (GLP-1) improve neuronal bioenergetics and protect the neurons against neurodegenerative disease and traumatic injury. Glutamate activates AMPA and N-methyl-D-aspartate (NMDA) receptors resulting in Ca2+ influx and the activation of Ca2+/calmodulin-sensitive (CaM) kinases which, in turn, activate the transcription factors cyclic AMP response element-binding protein (CREB) and nuclear factor κB (NF-κB). Genes induced by the latter transcription factor include those encoding BDNF, the DNA repair enzyme APE1, the master regulator of mitochondrial biogenesis PGC-1α, and the antioxidant enzyme manganese superoxide dismutase (MnSOD). BDNF and insulin bind their respective receptor tyrosine kinases (trkB and the insulin receptor) resulting in the activation of the PI3 kinase and Akt kinase. BDNF also stimulates mitogen-activated protein kinases (MAPK). Some of the gene targets of BDNF include PGC-1α, APE1, and the anti-apoptotic protein Bcl-2. Insulin activates the mammalian target of rapamycin (mTOR) pathway to promote protein synthesis and cell growth. Finally, GLP-1 activates receptors (GLP-1R) coupled to cyclic AMP production, CREB activation and BDNF production.
